Reaction: NADH + 3-dehydro-D-glucose 6-phosphate + H(+) = D-glucose 6-phosphate + NAD(+)
Mass and charge balanced.

The same reaction in each source database:
- KEGG: D-Glucose 6-phosphate + NAD+ <=> 3-Dehydro-D-glucose 6-phosphate + NADH + H+
- MetaCyc: D-glucopyranose 6-phosphate + NAD+ => 3-dehydro-D-glucose 6-phosphate + NADH + H+
- Rhea: D-glucose 6-phosphate + NAD(+) = 3-dehydro-D-glucose 6-phosphate + NADH + H(+)
- ModelSEED: NAD + D-glucose-6-phosphate = NADH + H+ + 3-Dehydro-D-glucose 6-phosphate

Names: D-glucose-6-phosphate:NAD+ oxidoreductase; glucose-6-phosphate 3-dehydrogenase
EC numbers: 1.1.1.361 (glucose-6-phosphate 3-dehydrogenase)
Source identifiers: KEGG R10519, MetaCyc RXN8J2-136, Rhea 37547, ModelSEED rxn40297
MetaNetX MNXR113851
